Possible Homo sapiens genes, matched automatically to the figure's text: KEAP1, ULK1, IRS1, RNF186, RBX1, CTD

Caption: Diagrams depicting the Sestrins-mediated stress signaling pathways and functional domains of Sestrin2 in the regulation of metabolism and disease. (A) Schematic diagram of Sestrins/mTORC/ROS pathways in obesity and metabolic diseases induced by metabolic dysregulation stress. Sestrins improve insulin sensitivity by blocking mTORC1/ribosomal protein S6 kinase 1(S6K1) and activating AMPK and mTORC1/AKT pathway. Sestrins also inhibit lipid accumulation and ER stress via mTORC1 inhibition through activating AMPK and binding GATOR2. Sestrins activate autophagy and mitophagy through mTORC1 inhibition and ULK1 activation, which contributes to reducing ROS and removing dysfunctional mitochondria. ULK1 phosphorylates Sestrin2 to induce mitophagy, and phosphorylated Sestrin2 activates ULK1 to further induce autophagy as positive feedback mechanism. Sestrins protect cells, tissues and organs by alleviating stresses and pathologies associated with obesity and metabolic dysfunctions. (B) Sestrin2 functional domains (Sesn-A, Sesn-B, and Sesn-C domains) and residues for: (i) protein stability and turnover through ubiquitinations by RNF186 and RBX-1; (ii) redox homeostasis through ROS regulation (Cys125); and (iii) nutrient sensing and regulation through leucine binding, ULK1 activation, and autophagy induction.
Paper: SESTRINs: Emerging Dynamic Stress-Sensors in Metabolic and Environmental Health. Seung-Hyun Ro, et al. Front Cell Dev Biol. 2020;8:603421. PMC7794007, F1
Pathway figure: Diagrams depicting the Sestrins-mediated stress signaling pathways and functional domains of Sestrin2 in the regulation of metabolism and disease
